Pathway figure: Purine metabolism and the formation of ITP and XTP
Paper: ITPA (inosine triphosphate pyrophosphatase): from surveillance of nucleotide pools to human disease and pharmacogenetics. Peter D. Simone, et al. Mutat Res. ;753(2):10.1016/j.mrrev.2013.08.001. PMC3827912, F3

Caption: Purine metabolism and the formation of ITP and XTP. IMP is the first purine nucleotide formed in the de novo synthesis pathway. IMP is converted to either AMP or GMP, the latter through XMP as an intermediate. IMP and GMP can also be made from the free bases hypoxanthine and guanine by hypoxanthine-guanine phosphoribosyltransferase (HGPRT) in the salvage pathway. Similarly, AMP can be synthesized from adenine by adenine phosphoribosyltransferase (APRT). AMP and GMP are sequentially phosphorylated to ATP and GTP by nucleoside monophosphate kinases and nucleoside diphosphate kinase. These enzymes may also work on IMP and XMP, providing one means of generating ITP and XTP. Highlighted in green are the functional groups that differ between ATP and ITP and between GTP and XTP. ATP and GTP contain amino groups, while ITP and XTP contain keto groups. The amino groups can undergo deamination to keto groups. Hence, this deamination of ATP and GTP is another mechanism that can produce ITP and XTP.
